# (+)-marmesin,[reduced NADPH---hemoprotein reductase]:oxygen oxidoreductase
KEGG reaction R08207

Equation
Marmesin + [Reduced NADPH---hemoprotein reductase] + Oxygen <=> Psoralen + [Oxidized NADPH---hemoprotein reductase] + Acetone + 2 H2O

Compounds
* H2O (C00001, H2O)
* Oxygen (C00007, O2)
* Acetone (C00207, C3H6O)
* [Reduced NADPH---hemoprotein reductase] (C03024)
* [Oxidized NADPH---hemoprotein reductase] (C03161)
* Marmesin (C09276, C14H14O4)
* Psoralen (C09305, C11H6O3)

Substrate-product pairs
* Marmesin / Psoralen (RC02250)

Pathways
* Biosynthesis of various plant secondary metabolites (map00999)
* Biosynthesis of secondary metabolites (map01110)

Enzymes
* 1.14.13.103 Transferred to (EC 1.14.14.141)

Orthologs
* psoralen synthase (CYP71AJ1, K21714)

Cross-references
* RHEA: 19284
